Complex: Cd2ap-Nphs1-Sept7 complex
Species: Rattus norvegicus
Database: CORUM
Functions: regulation of glucose transport
Cell line: Glomerulum
Purification: coimmunoprecipitation
Reference: PMID 22809625

Subunits (3):
- Nphs1 (NPHS1 adhesion molecule, nephrin): Nephrin
- Septin7 (septin 7): Septin-7
- Cd2ap (CD2-associated protein): CD2-associated protein
